MNXR112879: R09456

Reaction: 22-hydroxydocosanoate = 22-oxodocosanoate
Not balanced or not checked.
Compounds:
- 22-hydroxydocosanoate (MNXM6761; chebi:76304), C22H43O3, charge -1, SMILES O=C([O-])CCCCCCCCCCCCCCCCCCCCCO
- 22-oxodocosanoate (MNXM6762; chebi:76298), C22H41O3, charge -1, SMILES O=CCCCCCCCCCCCCCCCCCCCCC(=O)[O-]
EC numbers: 1.1.-.-

The same reaction in each source database:
- KEGG R09456: 22-Hydroxydocosanoate <=> 22-Oxodocosanoate
- ModelSEED rxn16294 (R09456): 22-Hydroxydocosanoate = 2 H+ + 22-Oxo-docosanoate
